MNXR204886: reaction in the MetaNetX namespace

Reaction: Ganglioside GA1 (d18:1/12:0) [side 1] = Ganglioside GA1 (d18:1/12:0) [side 2]
Mass and charge balanced. Transport between compartments.
Compounds:
- Ganglioside GA1 (d18:1/12:0) (MNXM1371859; hmdb:HMDB0004900), C56H102N2O23, charge 0, SMILES CCCCCCCCCCCCC/C=C/[C@@H](O)[C@H](CO[C@@H]1O[C@H](CO)[C@@H](O[C@@H]2O[C@H](CO)[C@H](O[C@@H]3O[C@H](CO)[C@H](O)[C@H](O[C@@H]4O[C@H](CO)[C@H](O)[C@H](O)[C@H]4O)[C@H]3NC(C)=O)[C@H](O)[C@H]2O)[C@H](O)C1O)NC(=O)CCCCCCCCCCC

The same reaction in each source database:
- VMH GA1tl: gibberellin A1(1-) [extracellular] => gibberellin A1(1-) [lysosome]
